Causal activity model. Organism: Saccharomyces cerevisiae S288C.

1. activity of SRP72 [GO_REF:0000015]
   occurs in: signal recognition particle, endoplasmic reticulum targeting [PMID 7925282]
   part of: SRP-dependent cotranslational protein targeting to membrane [PMID 10921896]

Gene products: SRP72

Model: enabled by SRP72 Scer